MIBiG BGC0000955: althiomycin

Organism: Myxococcus xanthus (NCBI taxon 34)
Biosynthetic class: NRPS, Type I (thioesterases almB); PKS, Type I
Locus: FR831800.1. Evidence linking the locus to the compound: Knock-out studies; Heterologous expression
Annotation: completeness complete, quality questionable.

Compounds
- althiomycin: C16H17N5O6S2, 439.0620 Da; SMILES COC1=CC(=O)N(C1)C(=O)C2CSC(=N2)C(CO)NC(=O)C3=CSC(=CN=O)N3; bioactivity: antibacterial; database ids pubchem:5464477, chemspider:4576669

Assembly line
Module 0 on almA (NRPS type1): condensation (Starter) - adenylation selecting glycine [Structure-based inference]
Module 1 on almA (NRPS type1): condensation (Heterocyclization) - adenylation selecting cysteine [Structure-based inference] - oxidase
Module 2 on almB (NRPS type1): condensation (LCL) - adenylation selecting serine [Structure-based inference] - epimerase
Module 3 on almB (NRPS type1): condensation (Heterocyclization) - adenylation selecting cysteine [Structure-based inference] - epimerase - oxidase
Module 4 on almB (NRPS type1): condensation (DCL) - adenylation selecting glycine [Structure-based inference]
Module 5 on almB (PKS modular): ketosynthase - acyltransferase - ACP

Genes, in cluster order
- almE (CCA29199.1): drug resistance transporter. role: transport (shown by other in vivo study)
- almD (CCA29200.1): N-oxygenase. role: tailoring (shown by knock-out); domains AurF
- almC (CCA29201.1): SAM-dependent methyltransferase. role: tailoring (shown by knock-out)
- almA (CCA29202.1): non-ribosomal peptide synthetase. role: scaffold biosynthesis (shown by knock-out); domain order AMP-binding - PCP - Heterocyclization - AMP-binding - PP-binding
- almB (CCA29203.1): non-ribosomal peptide synthetase/polyketide synthase. role: scaffold biosynthesis (shown by knock-out); domain order Condensation_LCL - AMP-binding - PCP - Epimerization - Heterocyclization - AMP-binding - PP-binding - Epimerization - Condensation_DCL - AMP-binding - PCP - PKS_KS(Hybrid-KS) - PKS_AT - PCP - Thioesterase
- almF (CCA29204.1): putative type-II thioesterase. role: activation / processing (shown by knock-out); domains PF00561, Abhydrolase_6

References: PMID 21626639, PMID 4917791, PMID 6809724